Left side:
- indole-3-pyruvate [3-(indol-3-yl)pyruvate]: CHEBI:17640; formula C11H8NO3, charge -1; SMILES O=C([O-])C(=O)Cc1c[nH]c2ccccc12
- L-kynurenine [L-kynurenine zwitterion]: CHEBI:57959; formula C10H12N2O3, charge 0; SMILES Nc1ccccc1C(=O)C[C@H]([NH3+])C(=O)[O-]
Right side:
- kynurenate: CHEBI:58454; formula C10H6NO3, charge -1; SMILES O=C([O-])c1cc(O)c2ccccc2n1
- L-tryptophan [L-tryptophan zwitterion]: CHEBI:57912; formula C11H12N2O2, charge 0; SMILES [NH3+][C@@H](Cc1c[nH]c2ccccc12)C(=O)[O-]
- H2O [water]: CHEBI:15377; formula H2O, charge 0; SMILES O
Reaction SMILES (left to right): O=C([O-])C(=O)CC1=CNC2=C1C=CC=C2.NC1=CC=CC=C1C(=O)C[C@H]([NH3+])C(=O)[O-]>>O=C([O-])C1=NC2=C(C=CC=C2)C(O)=C1.[NH3+][C@@H](CC1=CNC2=C1C=CC=C2)C(=O)[O-].[H]O[H]
Status: approved, chemically balanced.

Enzymes curated in Swiss-Prot (5 proteins, 5 organisms):
- Aedes aegypti (Yellowfever mosquito) (Culex aegypti): KAT, Kynurenine aminotransferase (Q17CS8; experimental; PMID:15556614)
- Homo sapiens (Human): AADAT, Kynurenine/alpha-aminoadipate aminotransferase, mitochondrial (Q8N5Z0; physiological direction left-to-right; experimental; PMID:18620547)
- Bos taurus (Bovine): AADAT, Kynurenine/alpha-aminoadipate aminotransferase, mitochondrial (Q5E9N4; physiological direction left-to-right; by similarity)
- Mus musculus (Mouse): Aadat, Kynurenine/alpha-aminoadipate aminotransferase, mitochondrial (Q9WVM8; physiological direction left-to-right; by similarity)
- Rattus norvegicus (Rat): Aadat, Kynurenine/alpha-aminoadipate aminotransferase, mitochondrial (Q64602; physiological direction left-to-right; by similarity)

Literature: PMID:18620547, PMID:15556614

These participants make up RHEA:66052: indole-3-pyruvate + L-kynurenine = kynurenate + L-tryptophan + H2O
Comment: Mutli-step reaction: RHEA:66056 + RHEA:42452
